Organism: Homo sapiens
Source: ICELLNET, functional category of intercellular communication
Parent category: receptor

Members (3):
1. ERBB2, ERBB3, ERBB4

Category: growth factor neuregulin